Candidate Homo sapiens genes, from OCR of the figure and alias matching: JAK1, JAK2, JAK3, STAT3, TYK2, SRC

Caption: Inflammation and cancer are linked by both oncogenic (intrinsic) and environmental (extrinsic) pathways. The intrinsic pathway is activated by genetic or epigenetic alterations in transformed cells. Such alterations include those that cause the overexpression or the persistent activation of growth factor receptors with intrinsic tyrosine kinase activity and cytokine receptors with associated Janus kinase (JAK) family tyrosine kinases. Oncogenic mutations in receptor-associated JAK family members also underlie some types of cancer. These receptors (several examples are shown), as well as non-receptor tyrosine kinases such as SRC, can be activated by extrinsic pathways — environmental factors that are associated with cancer inflammation — which include ultraviolet (UV) radiation, chemical carcinogens, infection, stress and cigarette smoke. Activated tyrosine kinases induced by both intrinsic and extrinsic pathways phosphorylate signal transducer and activator of transcription 3 (STAT3), which in turn forms dimers that translocate to the nucleus, where they directly regulate gene expression. In addition to upregulating numerous genes involved in proliferation, survival, invasion and metastasis, STAT3 induces the expression of many cytokines, chemokines and other mediators, such as interleukin-6 and cyclooxygenase 2, that are associated with cancer-promoting inflammation. Importantly, receptors for many of these cytokines, chemokines and mediators in turn further activate STAT3, thus forming autocrine and paracrine feedforward loops that result in a stable change to the genetic programme and the promotion of cancer inflammation. P, phosphorylation.
Paper: STATs in cancer inflammation and immunity: a leading role for STAT3. Hua Yu, et al. Nat Rev Cancer. ;9(11):798-809. PMC4856025, F1
Pathway figure: STATs in cancer inflammation and immunity: a leading role for STAT3
